DNAJC5 (Homo sapiens): relations recorded in PhosphoSitePlus

DNAJC5 has its phosphorylation controlled by PRKACA [PMID 14997482, 16083285, 17137347, 17924679, 18088087, 18452278 and 45 more]; PRKCG [PMID 14997482, 16083285, 17137347, 17924679, 18088087, 18452278 and 45 more].